HNRNPF: pathway-derived functional interactions
Reactome functional interaction network. Organism: Homo sapiens.

HNRNPF acts on [catalysis, same complex, shared input] ACIN1, AQR, BCAS2, BUD13, BUD31, C9ORF78, CACTIN, CASC3, CCAR1, CCDC12, CDC40, CDC5L, CHERP, CRNKL1, CTNNBL1, CWC15, CWC22, CWC25, CWC27, DDX41, DDX42, DDX46, DHX16, DHX35, DHX38, DHX8, DNAJC8, EIF4A3, FAM32A, FAM50A, GPATCH1, GPKOW, HSPA8, ISY1, LENG1, MAGOH, MAGOHB, MFAP1, NKAP, NSRP1, PHF5A, PLRG1, PNN, PPIE, PPIG, PPIL1, PPIL2, PPIL3, PPIL4, PPP1R8, PPWD1, PRCC, PRKRIP1, PRPF18, PRPF19, PRPF38A, PUF60, RBM17, RBM22, RBM5, RBM8A, RBMX2, RNF113A, RNPS1, SAP18, SDE2, SF3A1, SF3A2, SF3A3, SF3B1, SF3B2, SF3B3, SF3B4, SF3B5, SF3B6, SLU7, SMNDC1, SNIP1, SNRPA1, SNRPB2, SNRPN, SNW1, STEEP1, SYF2, TCERG1, U2SURP, UBL5, UPF3B, WBP4, WDR70, XAB2, YJU2, ZMAT2, ZNF830.
HNRNPF acts on [catalysis, shared input] CWF19L2, GCFC2, TFIP11.
HNRNPF acts on and is acted on by [catalysis, same complex, shared input] DHX15, PQBP1, SNRPB, SNRPD1, SNRPD2, SNRPD3, SNRPE, SNRPF, SNRPG, WBP11.
HNRNPF is functionally linked, without direction, to [activation, inhibition, same complex, shared input] GTF2F1, GTF2F2, NCBP1, NCBP2, POLR2A, POLR2B, POLR2C, POLR2D, POLR2E, POLR2F, POLR2G, POLR2H, POLR2I, POLR2J, POLR2K, POLR2L.
HNRNPF is functionally linked, without direction, to [activation, inhibition, same complex] HNRNPA1, PTBP1.
HNRNPF is functionally linked, without direction, to [same complex, shared input] ALYREF, DDX23, DDX39B, DDX5, DHX9, EFTUD2, ESRP1, ESRP2, HNRNPM, HTATSF1, IK, LSM2, LSM3, LSM4, LSM5, LSM6, LSM7, LSM8, LUC7L3, MTREX, PPIH, PRP4K, PRPF3, PRPF31, PRPF4, PRPF40A, PRPF6, PRPF8, RBM25, RBM39, RBM42, RBM7, SART1, SF1, SMU1, SNRNP200, SNRNP27, SNRNP40, SNRNP70, SNRPA, SNRPC, SNU13, SRRM1, SRRM2, SRRT, SUGP1, TIA1, TIAL1, TXNL4A, U2AF1, U2AF1L4, U2AF2, USP39.
HNRNPF is functionally linked, without direction, to [same complex] CD2BP2, CLP1, CPSF1, CPSF2, CPSF3, CPSF4, CPSF6, CPSF7, CSTF1, CSTF2, CSTF2T, CSTF3, ELAVL1, ELAVL2, FIP1L1, FUS, HNRNPA0, HNRNPA2B1, HNRNPA3, HNRNPC, HNRNPD, HNRNPH1, HNRNPH2, HNRNPK, HNRNPL, HNRNPR, HNRNPU, HNRNPUL1, NUDT21, PABPN1, PAPOLA, PCBP1, PCBP2, PCF11, RBFOX2, RBMX, SRSF1, SRSF11, SRSF2, SRSF3, SRSF4, SRSF5, SRSF6, SRSF7, SRSF9, SYMPK, WDR33, YBX1.